MNXR143067: Salmochelin-S2-Fe-III Exchange

Reaction: Salmochelin-S2-Fe-III [side 1] = Salmochelin-S2-Fe-III [side 2]
Mass and charge balanced. Transport between compartments.
Compounds:
- Salmochelin-S2-Fe-III (MNXM146230; biggM:salchs2fe)

The same reaction in each source database:
- BiGG EX_salchs2fe_e (Salmochelin-S2-Fe-III Exchange): Salmochelin-S2-Fe-III [model boundary] = Salmochelin-S2-Fe-III [extracellular]
